Dual specificity protein phosphatase 9 (gene DUSP9, UniProt Q99956, HMDBP08916, locus Xq28); also called MAP kinase phosphatase 4, MKP-4, Mitogen-activated protein kinase phosphatase 4

Organism: Homo sapiens
Type: enzyme
EC: 3.1.3.16, 3.1.3.48
Location: Cytoplasm
General function: Involved in phosphatase activity
Specific function: Inactivates MAP kinases. Has a specificity for the ERK family.
Domains: Rhodanese (PF00581), DSPc (PF00782)

Reactions:
Protein tyrosine phosphate + Water = protein tyrosine + Phosphate (experimental data)
A phosphoprotein + Water = a protein + Phosphate (experimental data)

Pathways:
MAPK signaling pathway (map04010)

Associated metabolites:
Phosphate; Water

Gene Ontology:
Biological process: peptidyl-tyrosine dephosphorylation; JNK cascade
Cellular component: endoplasmic reticulum; nucleus; cytosol
Function: hydrolase activity, acting on ester bonds; catalytic activity; hydrolase activity; phosphoric ester hydrolase activity; phosphatase activity; phosphoprotein phosphatase activity; protein tyrosine phosphatase activity; protein tyrosine/serine/threonine phosphatase activity; map kinase tyrosine/serine/threonine phosphatase activity
Molecular function: protein tyrosine phosphatase activity; MAP kinase tyrosine/serine/threonine phosphatase activity
Process: protein amino acid dephosphorylation; dephosphorylation; phosphate metabolic process; phosphorus metabolic process; cellular metabolic process; metabolic process

References:
PMID 15772651, PMID 9030581